EC 2.1.1.244: protein N-terminal methyltransferase (BRENDA) (part 1 of 2)
Reaction: 2 S-adenosyl-L-methionine + N-terminal-PPK-[protein] = 2 S-adenosyl-L-homocysteine + N-terminal-N,N-dimethyl-N-PPK-[protein]
Class: Transferases > Transferring one-carbon groups > Methyltransferases
Synonyms: alpha-N-methyltransferase, alpha-N-terminal methyltransferase 1, alphaN-methyltransferase, METT11B, METTL11A, METTL11a/C9orf32/Ad-003, N-terminal methyltransferase, N-terminal RCC1 methyltransferase, NMT1, NRMT, NRMT1, Ntm1, NTMT1, peptide N-terminal methyltransferase, protein methyltransferase, protein N-terminal methyltransferase 1, Rkm2, SS alphaN-methyltransferase, SSMT, YBR261C/Tae1

Ying, Z.; Mulligan, R.; Janney, N.; Royer, M.; Houtz, R. Related alphaN- and epsilonN-methyltransferases methylate the large and small subunits of Rubisco (1998), Acta Biol. Hung., 49, 173-184.
Organisms: Spinacia oleracea
Protein: gene rbcMTS
Substrates and products: the enzyme alpha-N-methylates the small subunit of ribulose-1,5-bisphohate carboxylase/oxygenase
Function: both full-length and truncated forms of the enzyme catalyze methylation of the alpha-amine of the N-terminal methionine of the small subunit of Rubisco
Localisation: chloroplast (the coding sequence of spinach SSMT includes a putative targeting presequence with sequence identity at a plastid processing site)
Cloning: generbcMTS, DNA and amino acid sequence determination and analysis, expression of a N-terminal truncated form of spinach SSMT in Escherichia coli
Names used: alphaN-methyltransferase; SS alphaN-methyltransferase; SSMT

Webb, K.J.; Lipson, R.S.; Al-Hadid, Q.; Whitelegge, J.P.; Clarke, S.G. Identification of protein N-terminal methyltransferases in yeast and humans (2010), Biochemistry, 49, 5225-5235.
Organisms: Homo sapiens, Mus musculus, Saccharomyces cerevisiae
Protein: NTMT1 (Q9BV86) (gene METTL11A) [Homo sapiens]; genes METTL11A and METTL11B [Mus musculus]; strains BY4742 and BY4741 and the YBR261C/tae1 deletion strain in each background, gene YBR261C/TAE1 [Saccharomyces cerevisiae]
Natural substrates and products: the N-terminal protein methyltransferase catalyzes the modification of two ribosomal protein substrates, Rpl12ab and Rps25a/Rps25b. The yeast RPS25A and RPS25B genes and differ only at a single amino acid residue [Saccharomyces cerevisiae]; S-adenosyl-L-methionine + Rpl12ab -> ? (methylation of Rpl12ab at the N-terminal proline residue) [Saccharomyces cerevisiae]; S-adenosyl-L-methionine + Rps25a -> ? [Saccharomyces cerevisiae]; S-adenosyl-L-methionine + Rps25b -> ? [Saccharomyces cerevisiae]
Substrates and products: the methyltransferases specifically recognizes the N-terminal X-Pro-Lys sequence motif. Localization of methylation sites by top down mass spectrometry using collisionally activated dissociation or electron capture dissociation. The enzyme can also recognize species with N-terminal alanine and serine residues in addition to those with proline residues, but the proline residue in position 1 is a preferred substrate [Homo sapiens]; the methyltransferases specifically recognizes the N-terminal X-Pro-Lys sequence motif. Localization of methylation sites by top down mass spectrometry using collisionally activated dissociation or electron capture dissociation. The yeast enzyme can also recognize species with N-terminal alanine and serine residues in addition to those with proline residues, although to a lesser extent, the proline residue in position 1 is a preferred substrate [Saccharomyces cerevisiae]; S-adenosyl-L-methionine + APKQQLSKY -> ? (synthetic peptide, modified Rps25a/Rps25b-derived peptide) [Saccharomyces cerevisiae]; S-adenosyl-L-methionine + APKQQLSKY -> ? (synthetic peptide, modified yeast protein Rps25a/Rps25b-derived peptide) [Mus musculus, Homo sapiens]; S-adenosyl-L-methionine + PPKQQLSKY -> ? (synthetic peptide, Rps25a/Rps25b-derived peptide) [Saccharomyces cerevisiae]; S-adenosyl-L-methionine + PPKQQLSKY -> ? (synthetic peptide, yeast protein Rps25a/Rps25b-derived peptide) [Mus musculus, Homo sapiens]; S-adenosyl-L-methionine + Rps25a -> ? (Rps25a and Rps25b differ only at position 104, a threonine residue is present in the former and an alanine residue in the latter) [Saccharomyces cerevisiae]; S-adenosyl-L-methionine + Rps25b -> ? (Rps25a and Rps25b differ only at position 104, a threonine residue is present in the former and an alanine residue in the latter) [Saccharomyces cerevisiae]; S-adenosyl-L-methionine + SPKQQLSKY -> ? (synthetic peptide, modified Rps25a/Rps25b-derived peptide) [Saccharomyces cerevisiae]; S-adenosyl-L-methionine + SPKQQLSKY -> ? (synthetic peptide, modified yeast protein Rps25a/Rps25b-derived peptide) [Mus musculus, Homo sapiens]
Cofactors: S-adenosyl-L-methionine [Mus musculus, Saccharomyces cerevisiae, Homo sapiens]
Function: malfunction (loss of the Saccharomyces cerevisiae ORF YBR261c/TAE results in the loss of the N-terminal methylation of both Rpl12ab and Rps25a/Rps25b) [Saccharomyces cerevisiae]; physiological function (protein X-Pro-Lys N-terminal methylation reactions catalyzed by the enzyme may be widespread in nature) [Homo sapiens]; physiological function (the N-terminal protein methyltransferase catalyzes the modification of two ribosomal protein substrates, Rpl12ab and Rps25a/Rps25b, the YBR261C/TAE1 product is necessary for the formation of the dimethylproline residue in each of these ribosomal proteins. Protein X-Pro-Lys N-terminal methylation reactions catalyzed by the enzyme may be widespread in nature) [Saccharomyces cerevisiae]
Localisation: cytosol [Mus musculus, Saccharomyces cerevisiae]
Source tissue: heart (high enzyme expression levels) [Mus musculus]
Variants: the intact dimethylated Rpl12ab species isolated from the YBR261C/tae1 deletion strain is fragmented, and a b20 ion is detected with the addition of one methyl group, suggesting partial methylation of lysine 3. Neither of these species is dimethylated at the N-terminal residue. Rps25a/Rps25b isolated from the YBR261C/tae1 deletion strain is 28 Da less than the wild type, and the fragmentation data indicate no methylation is present [Saccharomyces cerevisiae]
Subunits: the enzyme is a seven beta-strand methyltransferase [Saccharomyces cerevisiae]
pH optimum: 7 (assay at) [Mus musculus, Saccharomyces cerevisiae, Homo sapiens]
Temperature optimum: 22 °C (assay at room temperature) [Mus musculus, Saccharomyces cerevisiae, Homo sapiens]
Cloning: gene METTL11A [Mus musculus]; gene METTL11A, cloning of the His-tagged human enzyme using vector pET-100/DTOPO that carries a His6 tag in the linker region MRGSHHHHHHGMASMTGGQQMGRDLYDDDDKDHPFT, which is incorporated before the initiator methionine residue of the cloned protein, and expression in Escherichia coli strain BL21(DE3) [Homo sapiens]
Purification: native enzyme partially from heart cell cytosol [Mus musculus]; recombinant His-tagged METTL11A from Escherichia coli strain BL21(DE3) by nickel affinity chromatography [Homo sapiens]
Names used: METT11B [Mus musculus]; METTL11A [Mus musculus, Homo sapiens]; Ntm1 [Saccharomyces cerevisiae]; NTMT1 [Homo sapiens]; YBR261C/Tae1 [Saccharomyces cerevisiae]

Richon, V.M.; Johnston, D.; Sneeringer, C.J.; Jin, L.; Majer, C.R.; Elliston, K.; Jerva, L.F.; Scott, M.P.; Copeland, R.A. Chemogenetic analysis of human protein methyltransferases (2011), Chem. Biol. Drug Des., 78, 199-210.
Organisms: Homo sapiens
Substrates and products: the enzyme shows a ternary complex mechanism of catalysis, involving formation of a SAM-enzyme-acceptor complex and direct transfer of the methyl group from SAM to the acceptor protein; S-adenosyl-L-methionine + human histone H3 -> S-adenosyl-L-homocysteine + ? (lower activity with histone H3 compared to histone H4); S-adenosyl-L-methionine + human histone H4 -> S-adenosyl-L-homocysteine + ?
Cofactors: S-adenosyl-L-methionine
KM: steady state kinetics
Names used: METTL11A; peptide N-terminal methyltransferase; protein methyltransferase

Webb, K.; Laganowsky, A.; Whitelegge, J.; Clarke, S. Identification of two SET domain proteins required for methylation of lysine residues in yeast ribosomal protein Rpl42ab (2008), J. Biol. Chem., 283, 35561-35568.
Organisms: Saccharomyces cerevisiae, Saccharomyces cerevisiae BY4742
Natural substrates and products: S-adenosyl-L-methionine + Rpl12ab -> S-adenosyl-L-homocysteine + ? (the yeast Rpl12ab protein is dimethylated at the N-terminal proline residue, trimethylated at Lys-3 by Rkm2, and monomethylated at Arg66) [Saccharomyces cerevisiae, Saccharomyces cerevisiae BY4742]
Substrates and products: S-adenosyl-L-methionine + Rpl12ab -> S-adenosyl-L-homocysteine + ? (the yeast Rpl12ab protein is dimethylated at the N-terminal proline residue, trimethylated at Lys-3 by Rkm2, and monomethylated at Arg66. Utilization of top down mass spectrometry to determine the sites of methylation of Rpl12ab) [Saccharomyces cerevisiae, Saccharomyces cerevisiae BY4742]
Cofactors: S-adenosyl-L-methionine [Saccharomyces cerevisiae]
Function: evolution (Rkm2 belongs to the SET domain methyltransferases) [Saccharomyces cerevisiae]
Names used: Rkm2 [Saccharomyces cerevisiae]

Tooley, C.E.; Petkowski, J.J.; Muratore-Schroeder, T.L.; Balsbaugh, J.L.; Shabanowitz, J.; Sabat, M.; Minor, W.; Hunt, D.F.; Macara, I.G. NRMT is an alpha-N-methyltransferase that methylates RCC1 and retinoblastoma protein (2010), Nature, 466, 1125-1128.
Organisms: Homo sapiens
Protein: gene METTL11a/C9orf32/Ad-003
Natural substrates and products: S-adenosyl-L-methionine + Ran guanine nucleotide-exchange factor RCC1 -> S-adenosyl-L-homocysteine + ? (NRMT is the predominant alpha-N-methyltransferase for RCC1); S-adenosyl-L-methionine + retinoblastoma protein -> S-adenosyl-L-homocysteine + ?
Substrates and products: enzyme substrates have a unique N-terminal motif, Met-(Ala/Pro/Ser)-Pro-Lys. The initiating Met is cleaved, and the exposed alpha-amino group is mono-, di-, or trimethylated; S-adenosyl-L-methionine + Ran guanine nucleotide-exchange factor RCC1 -> S-adenosyl-L-homocysteine + ? (substrate docking and mutational analysis of RCC1 defining the NRMT recognition sequence, the first 3 residues Ser-Pro-Lys interact with NRMT, overview); S-adenosyl-L-methionine + SET/TAF-I/PHAPII -> S-adenosyl-L-homocysteine + ? (only the SETalpha splicing variant is a substrate for NRMT, since it begins with the NRMT consensus in contrast to the beta splicing variant)
Cofactors: S-adenosyl-L-methionine
Function: evolution (METTL11a, i.e. NRMT, encodes a 25 kDa protein in the methyltransferase 11 family, most members of which methylate metabolites or other small molecules. alpha-N-methyltransferase is a conserved member of a superfamily of non-SET domain enzymes); malfunction (methylation-defective mutants of RCC1 have reduced affinity for DNA and cause mitotic defects, and non-methylatable mutants of RCC1 are defective in chromatin association, and their expression in a wild-type background produces supernumerary spindle poles and missegregation of mitotic chromosomes, most likely due to the disruption of the Ran gradient); physiological function (importance of alpha-N-methylation for normal bipolar spindle formation and chromosome segregation. Function of the alpha-N-methylation is not solely to stabilize chromatin associations, but may have a more general role in the regulation of electrostatic interactions)
Localisation: nucleus; soluble
Source tissue: HeLa cell
Variants: D168X (site-directed mutagenesis, the mutation has no effect on methylation); D178A/D181A (site-directed mutagenesis, mutating the residues Asp178 and Asp181 at the lip of the active site to Ala decreases enzyme activity, which is further decreased by reverse-charge mutagenesis to Lys); depleting NRMT in 293LT cells, using lentivirus, significantly decreases methylation of endogenous RCC1, while not affecting overall RCC1 level, depleting NRMT in HeLa cells using short interfering RNAs causing the same effects, RCC1 methylation is rescued by expression of murine NRMT-FLAG, which is not targeted by the human shRNA; Q169K (site-directed mutagenesis, inactive mutant); S183K (site-directed mutagenesis, the mutant shows reduced activity compared to the wild-type enzyme)
Subunits: NRMT lacks a SET domain but possesses a Rossman-like alpha/beta fold
pH optimum: 8 (assay at)
Temperature optimum: 30 °C (assay at)
Cloning: N-terminally tagged FLAG-NRMT overexpression in HEK 293LT cell nuceli, that show 3fold increased RCC1 alpha-N-methyltransferase activity
Names used: alpha-N-methyltransferase; METTL11a/C9orf32/Ad-003; N-terminal RCC1 methyltransferase; NRMT

Dong, C.; Mao, Y.; Tempel, W.; Qin, S.; Li, L.; Loppnau, P.; Huang, R.; Min, J. Structural basis for substrate recognition by the human N-terminal methyltransferase 1 (2015), Genes Dev., 29, 2343-2348.
Organisms: Homo sapiens
Substrates and products: 3 S-adenosyl-L-methionine + N-terminal-LPKRIA-[RCC1] -> 3 S-adenosyl-L-homocysteine + N-terminal-trimethyl-LPKRIA-[RCC1]; 3 S-adenosyl-L-methionine + N-terminal-PPKRIA-[RCC1] -> 3 S-adenosyl-L-homocysteine + N-terminal-trimethyl-PPKRIA-[RCC1] (best substrate); 3 S-adenosyl-L-methionine + N-terminal-RPKRIA-[RCC1] -> 3 S-adenosyl-L-homocysteine + N-terminal-trimethyl-RPKRIA-[RCC1]; 3 S-adenosyl-L-methionine + N-terminal-SPKRIA-[RCC1] -> 3 S-adenosyl-L-homocysteine + N-terminal-trimethyl-SPKRIA-[RCC1] (high activity); 3 S-adenosyl-L-methionine + N-terminal-WPKRIA-[RCC1] -> 3 S-adenosyl-L-homocysteine + N-terminal-trimethyl-WPKRIA-[RCC1]; 3 S-adenosyl-L-methionine + N-terminal-YPKRIA-[RCC1] -> 3 S-adenosyl-L-homocysteine + N-terminal-trimethyl-YPKRIA-[RCC1]; S-adenosyl-L-methionine + N-terminal peptide sequence of a protein -> S-adenosyl-L-homocysteine + methylated N-terminal peptide sequence of a protein (all known substrates of NTMT1 contain the N-terminal consensus sequence XPK (X = S/P/A/G), although NTMT1 can also methylate peptides with X being F, Y, C, M, K, R, N, Q, or H in vitro, substrate specificity of NTMT1, overview. Structural basis for the specific N-terminal methylation of a consensus motif, XPK, by NTMT1, overview. Hexapeptides composed of the first six residues of RCC1, i.e. regulator of chromosome condensation 1, are recognized by the enzyme. The first residue within the consensus sequence of the NTMT1 substrates is anchored through a hydrogen bond with the conserved Asn168 of NTMT1 in a spacious binding pocket, which exposes the substrate's reactive alpha-amino group to S-adenosyl-L-methionine in the complex structures, and this very N-terminal residue can tolerate most residue substitutions except the negatively charged residues D and E. Asp180 and His140 can act as bases to facilitate deprotonation of the target alpha-N-terminal amino group. Catalytic reaction proceeds probably involving a SN1 mechanism, overview; product: S-adenosyl-L-homocysteine is bound to NTMT1 in an extended conformation. The carboxylate moiety of SAH forms a salt bridge interaction with the highly conserved Arg74, and the ribosyl group stacks with the indole ring of Trp20. In addition, the adenine moiety of SAH is flanked by the hydrophobic side chains of Ile92 and Val137 and interacts with the main chain amide group of Leu119 and the side chain of Gln120 through hydrogen bonding)
Cofactors: S-adenosyl-L-methionine
Inhibitors (-): me3-RCC1-6 (product inhibition); S-adenosyl-L-homocysteine (product inhibition)
IC50: 0.0033 mM for S-adenosyl-L-homocysteine (wild-type enzyme, pH 7.5, 37°C); 0.025 mM for me3-RCC1-6 (above, wild-type enzyme, pH 7.5, 37°C)
KM: 0.0003 mM for N-terminal-PPKRIA-[RCC1] (wild-type enzyme, pH 7.5, 37°C); 0.0016 mM for N-terminal-YPKRIA-[RCC1] (wild-type enzyme, pH 7.5, 37°C); 0.004 mM for N-terminal-RPKRIA-[RCC1] (wild-type enzyme, pH 7.5, 37°C); 0.0054 mM for N-terminal-LPKRIA-[RCC1] (wild-type enzyme, pH 7.5, 37°C); 0.0073-0.0079 mM for N-terminal-SPKRIA-[RCC1] (wild-type enzyme, pH 7.5, 37°C); 0.126 mM for N-terminal-WPKRIA-[RCC1] (wild-type enzyme, pH 7.5, 37°C); 0.2 mM for N-terminal-SPKRIA-[RCC1] (above, mutant W136F, pH 7.5, 37°C); 0.263 mM for N-terminal-SPKRIA-[RCC1] (mutant N168K, pH 7.5, 37°C)
kcat: 0.00067 s-1 for N-terminal-YPKRIA-[RCC1] (wild-type enzyme, pH 7.5, 37°C); 0.0007 s-1 for N-terminal-SPKRIA-[RCC1] (about, mutant W136F, pH 7.5, 37°C); 0.0008 s-1 for N-terminal-SPKRIA-[RCC1] (mutant N168K, pH 7.5, 37°C); 0.0015 s-1 for N-terminal-RPKRIA-[RCC1] (wild-type enzyme, pH 7.5, 37°C); 0.00167 s-1 for N-terminal-WPKRIA-[RCC1] (wild-type enzyme, pH 7.5, 37°C); 0.0017 s-1 for N-terminal-SPKRIA-[RCC1] (wild-type enzyme, pH 7.5, 37°C); 0.0018 s-1 for N-terminal-PPKRIA-[RCC1] (wild-type enzyme, pH 7.5, 37°C); 0.0018 s-1 for N-terminal-LPKRIA-[RCC1] (wild-type enzyme, pH 7.5, 37°C)
kcat/KM: 0.00033 mM-1 s-1 for N-terminal-SPKRIA-[RCC1] (above, mutant W136F, pH 7.5, 37°C); 0.003 mM-1 s-1 for N-terminal-SPKRIA-[RCC1] (mutant N168K, pH 7.5, 37°C); 0.013 mM-1 s-1 for N-terminal-WPKRIA-[RCC1] (wild-type enzyme, pH 7.5, 37°C); 0.233 mM-1 s-1 for N-terminal-SPKRIA-[RCC1] (wild-type enzyme, pH 7.5, 37°C); 0.33 mM-1 s-1 for N-terminal-LPKRIA-[RCC1] (wild-type enzyme, pH 7.5, 37°C); 0.375 mM-1 s-1 for N-terminal-RPKRIA-[RCC1] (wild-type enzyme, pH 7.5, 37°C); 0.419 mM-1 s-1 for N-terminal-YPKRIA-[RCC1] (wild-type enzyme, pH 7.5, 37°C); 6 mM-1 s-1 for N-terminal-PPKRIA-[RCC1] (wild-type enzyme, pH 7.5, 37°C)
Function: the enzyme contains two characteristic structural elements, a beta hairpin and an N-terminal extension, that contribute to its substrate specificity. Identification of key elements involved in locking the consensus substrate motif XPK (X indicates any residue type other than D/E) into the catalytic pocket for alpha-N-terminal methylation, NTMT1 prefers an XPK sequence motif, catalytic mechanism for alpha-N-terminal methylation and overall structure of the NTMT1 ternary complexes, verview; physiological function (alpha-N-terminal methylation seems to regulate protein stability via N-end rule pathways or mediate proteinprotein interactions. The enzyme also mediates protein-DNA interactions between chromatin and regulator of chromatin condensation)
Variants: D180K (site-directed mutagenesis, inactive mutant); D180Y (site-directed mutagenesis, inactive mutant); H140K (site-directed mutagenesis, inactive mutant); N168K (site-directed mutagenesis, the mutant shows reduced activity compared to the wild-type enzyme); W136F (site-directed mutagenesis, almost inactive mutant); W136I (site-directed mutagenesis, inactive mutant)
Subunits: the structure of enzyme NTMT1 includes a typical methyltransferase Rossmann fold that consists of a seven-strand beta sheet and five alpha helixes, of which two alpha helixes (alpha6 and alpha7) pack on one side of the beta sheet, and the other three alpha helixes (alpha3, alpha4, and alpha5) pack on the other side of the beta sheet. In addition to the highly conserved Rossmann fold, enzyme NTMT1contains two unique structural elements distinct from other methyltransferases: a beta hairpin inserted between strand beta5 and helix alpha7 and an N-terminal extension consisting of two alpha helixes (alpha1 and alpha2) and one 310 helix. These two unique structural elements are extensively involved in substrate binding, suggesting their potential contributions to substrate specificity
pH optimum: 7.5 (assay at)
Temperature optimum: 37 °C (assay at)
Crystal structure: recombinant purified full-length wild-type NTMT1 in complex with S-adenosyl-L-homocysteine and a peptide derived from either human (SPKRIA) or mouse (PPKRIA) RCC1, or crystals of NTMT1 in complex with S-adenosyl-L-homocysteine and either the RPK or YPK substrate peptide, sitting drop vapor diffusion method, mixing of 0.001 ml of 37 mg/ml protein and ligand in 20 mM Tris-HCl, pH 7.5, 150 mM NaCl, and 0.5 mM TECP, with 0.001 ml of reservoir solution containing 23-28% PET 3350 and 14-18% Tacsimate, pH 6.0, X-ray diffraction structure determination and analysis, molecular replacement
Cloning: recombinant expression of N-terminally His6-tagged wild-type and mutant enzymes NTMT1 with a thrombin cleavage site at the N-terminus in Escherichia coli strain BL21(DE3) codon plus RIL
Purification: recombinant N-terminally His6-tagged wild-type and mutant enzymes NTMT1 from Escherichia coli strain BL21(DE3) codon plus RIL by nickel affinity and anion exchange chromatography followed by gel filtration
Names used: alpha-N-terminal methyltransferase 1; NTMT1

Richardson, S.L.; Mao, Y.; Zhang, G.; Hanjra, P.; Peterson, D.L.; Huang, R. Kinetic mechanism of protein N-terminal methyltransferase 1 (2015), J. Biol. Chem., 290, 11601-11610.
Organisms: Homo sapiens
Substrates and products: 3 S-adenosyl-L-methionine + N-terminal-dimethyl-SPKRIAKRRS-[RCC1] -> 3 S-adenosyl-L-homocysteine + N-terminal-trimethyl-SPKRIAKRRS-[RCC1]; 3 S-adenosyl-L-methionine + N-terminal-methyl-SPKRIAKRRS-[RCC1] -> 3 S-adenosyl-L-homocysteine + N-terminal-trimethyl-SPKRIAKRRS-[RCC1]; 3 S-adenosyl-L-methionine + N-terminal-SPKRIA-[RCC1] -> 3 S-adenosyl-L-homocysteine + N-terminal-trimethyl-SPKRIA-[RCC1]; 3 S-adenosyl-L-methionine + N-terminal-SPKRIAKRR-[RCC1] -> 3 S-adenosyl-L-homocysteine + N-terminal-trimethyl-SPKRIAKRR-[RCC1]; 3 S-adenosyl-L-methionine + N-terminal-SPKRIAKRRS-[RCC1] -> 3 S-adenosyl-L-homocysteine + N-terminal-trimethyl-SPKRIAKRRS-[RCC1]; 3 S-adenosyl-L-methionine + N-terminal-SPKRIAKRRSPP-[RCC1] -> 3 S-adenosyl-L-homocysteine + N-terminal-trimethyl-SPKRIAKRRSPP-[RCC1]; enzyme NTMT1 catalyzes the transfer of the methyl group from the S-adenosyl-L-methionine to the protein alpha-amine, resulting in formation of S-adenosyl-L-homocysteine and alpha-N-methylated proteins. Inhibition pattern and methylation progress analyses are performed to determine the kinetic mechanism and processivity of NTMT1, the enzyme NTMT1 utilizes a random sequential bi bi mechanism and proceeds in a distributive manner. Residues of RCC1, i.e. regulator of chromosome condensation 1, are recognized by the enzyme. Methylation status of products is analyzed by MALDI-mass spectrometry
Cofactors: S-adenosyl-L-methionine
Inhibitors (-): the inhibition patterns indicate a rapid equilibrium random kinetic mechanism; N-terminal-acetyl-SPKRIAKRRS-[RCC1] (noncompetitive versus S-adenosyl-L-methionine and protein substrate); N-terminal-trimethyl-SPKRIA-[RCC1] (product inhibition, competitive inhibitor versus protein substrate, noncompetitive versus S-adenosyl-L-methionine); S-adenosyl-L-homocysteine (product inhibition, competitive inhibitor versus S-adenosyl-L-methionine, noncompetitive versus protein substrate); sinefungin (noncompetitive versus S-adenosyl-L-methionine and protein substrate)
Ki: inhibition kinetics, overview
KM: Michaelis-Menten model, steady-state kinetic analysis and mechanism; 0.00089 mM for N-terminal-SPKRIAKRRS-[RCC1] (recombinant detagged enzyme, pH 7.5, 37°C); 0.0014 mM for N-terminal-SPKRIAKRR-[RCC1] (recombinant detagged enzyme, pH 7.5, 37°C); 0.0014 mM for N-terminal-methyl-SPKRIAKRRS-[RCC1] (recombinant detagged enzyme, pH 7.5, 37°C); 0.0031 mM for N-terminal-SPKRIAKRRSPP-[RCC1] (recombinant detagged enzyme, pH 7.5, 37°C); 0.0032 mM for N-terminal-SPKRIA-[RCC1] (recombinant detagged enzyme, pH 7.5, 37°C); 0.0043 mM for N-terminal-dimethyl-SPKRIAKRRS-[RCC1] (recombinant detagged enzyme, pH 7.5, 37°C); 0.0049 mM for N-terminal-SPKRIAKRRSPP-[RCC1] (recombinant His6-tagged enzyme, pH 7.5, 37°C)
kcat: 0.0073 s-1 for N-terminal-SPKRIAKRRS-[RCC1] (recombinant detagged enzyme, pH 7.5, 37°C); 0.0088 s-1 for N-terminal-SPKRIAKRR-[RCC1] (recombinant detagged enzyme, pH 7.5, 37°C); 0.0093 s-1 for N-terminal-SPKRIA-[RCC1] (recombinant detagged enzyme, pH 7.5, 37°C); 0.0095 s-1 for N-terminal-SPKRIAKRRSPP-[RCC1] (recombinant detagged enzyme, pH 7.5, 37°C); 0.0097 s-1 for N-terminal-methyl-SPKRIAKRRS-[RCC1] (recombinant detagged enzyme, pH 7.5, 37°C); 0.0098 s-1 for N-terminal-dimethyl-SPKRIAKRRS-[RCC1] (recombinant detagged enzyme, pH 7.5, 37°C); 0.013 s-1 for N-terminal-SPKRIAKRRSPP-[RCC1] (recombinant His6-tagged enzyme, pH 7.5, 37°C)
kcat/KM: 2.28 mM-1 s-1 for N-terminal-dimethyl-SPKRIAKRRS-[RCC1] (recombinant detagged enzyme, pH 7.5, 37°C); 2.65 mM-1 s-1 for N-terminal-SPKRIAKRRSPP-[RCC1] (recombinant His6-tagged enzyme, pH 7.5, 37°C); 2.91 mM-1 s-1 for N-terminal-SPKRIA-[RCC1] (recombinant detagged enzyme, pH 7.5, 37°C); 3.07 mM-1 s-1 for N-terminal-SPKRIAKRRSPP-[RCC1] (recombinant detagged enzyme, pH 7.5, 37°C); 6.29 mM-1 s-1 for N-terminal-SPKRIAKRR-[RCC1] (recombinant detagged enzyme, pH 7.5, 37°C); 6.93 mM-1 s-1 for N-terminal-methyl-SPKRIAKRRS-[RCC1] (recombinant detagged enzyme, pH 7.5, 37°C); 8.2 mM-1 s-1 for N-terminal-SPKRIAKRRS-[RCC1] (recombinant detagged enzyme, pH 7.5, 37°C)
pH optimum: 7.5 (assay at)
Temperature optimum: 37 °C (assay at)
Cloning: recombinant expression of N-terminally His6-tagged wild-type and mutant enzymes NTMT1 with a thrombin cleavage site at the N-terminus in Escherichia coli strain BL21(DE3) codon plus RIL
Purification: recombinant N-terminally His6-tagged wild-type and mutant enzymes NTMT1 from Escherichia coli strain BL21(DE3) codon plus RIL by nickel affinity chromatography, tag cleavage through thrombin, another 3 steps of nickel affinity chromatography and dialysis
Application: drug development (the enzyme is a target for developing specific inhibitors)
Names used: NTMT1; protein N-terminal methyltransferase 1

Bonsignore, L.A.; Butler, J.S.; Klinge, C.M.; Schaner Tooley, C.E. Loss of the N-terminal methyltransferase NRMT1 increases sensitivity to DNA damage and promotes mammary oncogenesis (2015), Oncotarget, 6, 12248-12263.
Organisms: Homo sapiens
Substrates and products: 3 S-adenosyl-L-methionine + N-terminal-peptide-[BAP1 protein] -> 3 S-adenosyl-L-homocysteine + N-terminal-trimethyl-peptide-[BAP1 protein] (i.e. BRCA1 associated protein 1, a DNA repair protein); 3 S-adenosyl-L-methionine + N-terminal-peptide-[DDB2 protein] -> 3 S-adenosyl-L-homocysteine + N-terminal-trimethyl-peptide-[DDB2 protein] (DDB2 is a DNA repair protein); 3 S-adenosyl-L-methionine + N-terminal-peptide-[PARP3 protein] -> 3 S-adenosyl-L-homocysteine + N-terminal-trimethyl-peptide-[PARP3 protein] (i.e. poly-ADP-ribosylase 3, a DNA repair protein)
Function: malfunction (loss of the N-terminal methyltransferase NRMT1 increases sensitivity to DNA damage and promotes mammary oncogenesis. Enzyme NRMT1 knockdown significantly enhances the sensitivity of breast cancer cell lines to both etoposide treatment and gamma-irradiation, as well as, increases proliferation rate, invasive potential, anchorage-independent growth, xenograft tumor size, and tamoxifen sensitivity, e.g. in MCF-7 cells. NRMT1 knockdown promotes growth of excision repair positive breast cancer cell lines, but has no effect on the normally low NRMT1-expressing SKBR-3 and MDA-MB-231 cells. Phenotype, overview); physiological function (enzyme NRMT1 acts as a tumor suppressor protein involved in multiple DNA repair pathways, role of N-terminal methylation in DNA repair. N-terminal methylation of DDB2 by NRMT1 is necessary for its recruitment to UV-induced DNA damage and proper execution of nucleotide excision repai. Additional NRMT1 targets, BRCA1 associated protein 1 (BAP1) and poly-ADP-ribosylase 3 (PARP3), are involved in DNA double strand break repair. BAP1 is a deubiquitinating enzyme recruited to DNA and required for appropriate assembly of homologous recombination factors during DSB. PARP3 poly-ADP-ribosylates proteins at DSBs and promotes NHEJ)
Source tissue: breast adenocarcinoma cell; breast cancer cell; MCF-7 cell; MCF-7/LCC9 cell; MDA-MB-231 cell (low enzyme expression level); SKBR-3 cell (low enzyme expression level)
Names used: N-terminal methyltransferase; NRMT1

Zhang, G.; Richardson, S.L.; Mao, Y.; Huang, R. Design, synthesis, and kinetic analysis of potent protein N-terminal methyltransferase 1 inhibitors (2015), Org. Biomol. Chem., 13, 4149-4154.
Organisms: Homo sapiens
Natural substrates and products: the protein N-terminal methyltransferase 1 (NTMT1) methylates the alpha-N-terminal amines of proteins
Substrates and products: 3 S-adenosyl-L-methionine + N-terminal-SPKRIA-[RCC1] -> 3 S-adenosyl-L-homocysteine + N-terminal-trimethyl-SPKRIA-[RCC1] (i.e. regulator of chromosome condensation 1)
Cofactors: S-adenosyl-L-methionine
Inhibitors (-): feasibility of using a triazole group to link an S-adenosyl-L-methionine analogue with a peptide substrate to construct bisubstrate analogues as NTMT1 potent and selective inhibitors, a general strategy for the development of selective protein methyltransferase inhibitors; NAM-TZ-SPKRIA (the inhibitor is enzyme-specific with a competitive inhibition pattern for both substrates, selective versus protein lysine methyltransferase G9a and arginine methyltransferase 1. The inhibitor substantially suppresses the methylation progression. The sulfur is replaced with a less reactive nitrogen to yield N-adenosyl-L-methionine as a stable analogue of S-adenosyl-L-methionine. Hexapeptide SPKRIA is derived from the N-terminus of regulator of chromosome condensation 1, RCC1. Binding structure modeling using the crystal structure of NTMT1 with S-adenosyl-L-homocysteine, PDB ID 2EX4. The two parts are connected via the triazole linker. NAM-TZ-SPKRIA acts as a competitive inhibitor when the concentration of S-adenosyl-L-methionine is varied from 0.003-0.010 mM and RCC1-10 substrate peptide is at a fixed concentration at 0.003 mM)
Ki: steady-state inhibition of NTMT1 by NAM-TZ-SPKRIA, kinetic analysis; 0.0002 mM for NAM-TZ-SPKRIA (pH and temperature not specified in the publication)
IC50: 0.0013 mM for NAM-TZ-SPKRIA (pH and temperature not specified in the publication)
Function: malfunction (NTMT1 is upregulated in a variety of cancers and knockdown of NTMT1 results in cell mitotic defects)
Expression: up-regulated (NTMT1 is upregulated in a variety of cancers)
Source tissue: NTMT1 is upregulated in a variety of cancers
Application: drug development (design and synthesis of the inhibitors targeting NTMT1 as potential therapeutics in cancer treatment); pharmacology (NTMT1 inhibitors can be potential anticancer therapeutics)
Names used: NTMT1; protein N-terminal methyltransferase 1

Jia, K.; Huang, G.; Wu, W.; Shrestha, R.; Wu, B.; Xiong, Y.; Li, P. In vivo methylation of OLA1 revealed by activity-based target profiling of NTMT1 (2019), Chem. Sci., 10, 8094-8099 .
Organisms: Homo sapiens
Protein: NTMT1 (Q9BV86)
Natural substrates and products: 3 S-adenosyl-L-methionine + N-terminal-OLA1 -> 3 S-adenosyl-L-homocysteine + ? (i.e. Obg-like ATPase 1 (OLA1) protein, target validation using normal and NTMT1 knockout HEK-293FT cells demonstrates that OLA1, a protein involved in many critical cellular functions, is methylated in vivo by NTMT1); 3 S-adenosyl-L-methionine + N-terminal-[RCC1] -> 3 S-adenosyl-L-homocysteine + ?
Substrates and products: 3 (E)-hex-2-en-5-ynyl-S-adenosyl-L-methionine + N-terminal-OLA1 -> ?; 3 S-adenosyl-L-methionine + N-terminal-OLA1 -> 3 S-adenosyl-L-homocysteine + ? (i.e. Obg-like ATPase 1 (OLA1) protein); 3 S-adenosyl-L-methionine + N-terminal-[RCC1] -> 3 S-adenosyl-L-homocysteine + ? (RCC1p and methionine-removed RCC1); motif sequence and signal peptide analyses, and activity-based substrate profiling of NTMT1 utilizing (E)-hex-2-en-5-ynyl-S-adenosyl-L-methionine (Hey-SAM) reveals 72 potential targets, overview
Cofactors: (E)-hex-2-en-5-ynyl-S-adenosyl-L-methionine (i.e. Hey-SAM); S-adenosyl-L-methionine
KM: steady-state kinetics; 0.00038 mM for S-adenosyl-L-methionine (with RCC1, pH and temperature not specified in the publication); 0.0014 mM for (E)-hex-2-en-5-ynyl-S-adenosyl-L-methionine (with RCC1, pH and temperature not specified in the publication); 0.00196 mM for N-terminal-[RCC1] (with S-adenosyl-L-methionine, pH and temperature not specified in the publication); 0.00209 mM for N-terminal-[RCC1] (with (E)-hex-2-en-5-ynyl-S-adenosyl-L-methionine, pH and temperature not specified in the publication)
kcat: 0.0067 s-1 for (E)-hex-2-en-5-ynyl-S-adenosyl-L-methionine (with RCC1, pH and temperature not specified in the publication); 0.0075 s-1 for S-adenosyl-L-methionine (with RCC1, pH and temperature not specified in the publication); 0.0087 s-1 for N-terminal-[RCC1] (with (E)-hex-2-en-5-ynyl-S-adenosyl-L-methionine, pH and temperature not specified in the publication); 0.0097 s-1 for N-terminal-[RCC1] (with S-adenosyl-L-methionine, pH and temperature not specified in the publication)
kcat/KM: 4.16 mM-1 s-1 for N-terminal-[RCC1] (with (E)-hex-2-en-5-ynyl-S-adenosyl-L-methionine, pH and temperature not specified in the publication); 4.79 mM-1 s-1 for (E)-hex-2-en-5-ynyl-S-adenosyl-L-methionine (with RCC1, pH and temperature not specified in the publication); 4.95 mM-1 s-1 for N-terminal-[RCC1] (with S-adenosyl-L-methionine, pH and temperature not specified in the publication); 19.74 mM-1 s-1 for S-adenosyl-L-methionine (with RCC1, pH and temperature not specified in the publication)
Function: malfunction (aberrant N-terminal methylation has been implicated in several cancers and developmental diseases); physiological function (N-terminal methylation is a regulator of protein-DNA and protein-protein interactions for a number of proteins, such as RCC1, CENPA/B, DDB2, PARP3, an MYL9, playing important roles in cell mitotic progression, DNA damage repair, and regulation of protein function. N-terminal methyltransferase 1 (NTMT1) catalyzes the N-terminal methylation of proteins with a specific N-terminal motif after methionine removal. Obg-like ATPase 1 (OLA1) protein, a protein involved in many critical cellular functions, is methylated in vivo by NTMT1, NTMT1 is responsible for OLA1 methylation in vivo)
Source tissue: HEK-293FT cell
Variants: generation of NTMT1 knockout HEK-293FT cells by CRISPR-Cas9
Names used: N-terminal methyltransferase 1; NTMT1